Spiperone
Bos taurus, Comparative Toxicogenomics Database, MeSH D013134

Spiperone binds to protein:
- DRD2 (PMID 15237387)

Interactions in context:
- Spiperone binds to and results in decreased activity of DRD2 protein (PMID 15725338)
